One subsystem of Plata2010_P_falciparum_iTH366 (BioModels MODEL1007060000), a genome-scale metabolic model of Plasmodium falciparum: 4 reactions and 4 genes.

1. 4-acetamidobutyrate_deacetylase, EC 3.5.1.63
   4 Acetamidobutanoate + H2O_H2O -> 4 Aminobutanoate + Acetate_C2H3O2  (cytosol)

2. saccharopine dehydrogenase (NAD+, L-lysine-forming), EC 1.5.1.7
   H2O_H2O + NAD+ + L Saccharopine <-> 2 Oxoglutarate + H_H + L Lysine + Nicotinamide adenine dinucleotide reduced  (cytosol)
   Genes: PFB0880w

3. Lysine_decarboxylase, EC 4.1.1.18
   H_H + L Lysine -> 1 5 Diaminopentane + CO2_CO2  (cytosol)
   Genes: PFD0285c

4. Lysine-tRNA_ligase, EC 6.1.1.6
   ATP_C10H12N5O13P3 + L Lysine + tRNA Lys R -> AMP_C10H12N5O7P + L Lysine tRNA Lys + Diphosphate_HO7P2  (cytosol)
   Genes: (PF13_0262) or (PF14_0166)

Subsystem: AminoAcids LysMetabolism